Candidate Homo sapiens genes, from OCR of the figure and alias matching: ERBB2, EGFR, PDGFRA, PTEN, NF1, CDKN2C, CDK4, CCND2, CDK6, MDM2, MDM4, TP53, RB1

Caption: Primary sequence alterations and significant copy number changes for components of the (A) RTK/RAS/PI3K, (B) P53 and (C) Rb signaling pathways are shown. Red indicates activating genetic alterations, with frequently altered genes showing deeper shades of red. Conversely, blue indicates inactivating alterations, with darker shades of blue corresponding to a higher percentage of alteration. For each altered component of a particular pathway, the nature of the alteration and the percentage of tumors affected are indicated. Boxes contain the final percentages of glioblastoma multiformes with alterations in at least one known component gene of the designated pathway.Reprinted with permission from [] © Macmillan Publishers Ltd (2008).
Paper: Targeting core (mutated) pathways of high-grade gliomas: challenges of intrinsic resistance and drug efflux. Fan Lin, et al. CNS Oncol. 2013 May;2(3):271-288. PMC6166529, F1
Pathway figure: Cancer Genome Atlas of glioblastoma multiforme
